Organism: Homo sapiens
Source: CORUM
Cell line: HL60 cells
Purification: affinity chromatography technology; reverse phase chromatography
Reference: PMID 2173696

Subunits (2):
- LTA (lymphotoxin alpha): Lymphotoxin-alpha
- TNFRSF1A (TNF receptor superfamily member 1A): Tumor necrosis factor receptor superfamily member 1A

Complex: LTA-TNFRSF1A complex
TNF-alpha (TNF), mainly expressed by activated macrophages, as well as TNF-beta (LTA; Lymphotoxin-alpha, produced by activated lymphocytes), bind specifically to either TNF-R1 (TNFRSF1A) or TNF-R2 (TNFRSF1B) receptor on the cell surface of HL60 cells (PMID: 1322675; 2173696).
Synonyms: TNF-beta-TNF-R1 complex
Functions: tumor necrosis factor receptor superfamily complex; tumor necrosis factor receptor activity; tumor necrosis factor-mediated signaling pathway
